Arsenic Trioxide (part 26 of 26)
Homo sapiens, Comparative Toxicogenomics Database, MeSH D000077237

- Arsenic Trioxide affects regulation of cytosolic calcium ion concentration, in Bone Marrow, Mesoderm, Stem Cells (PMID 25258189)
- Arsenic Trioxide affects regulation of histone H3-K9 acetylation, in HEK293 Cells (PMID 25574600)
- [Arsenic Trioxide affects regulation of histone H3-K9 acetylation] promotes the reaction [E2F1 protein binds to FOS promoter], in HEK293 Cells (PMID 25574600)
- Arsenic Trioxide affects regulation of intracellular signal transduction, in Jurkat Cells (PMID 23911876)
- 1,2-bis(2-aminophenoxy)ethane N,N,N',N'-tetraacetic acid acetoxymethyl ester inhibits the reaction [Arsenic Trioxide affects regulation of mitochondrial membrane potential], in U937 Cells (PMID 11304686)
- 3,4-dihydro-5-(4-(1-piperidinyl)butoxy)-1(2H)-isoquinolinone inhibits the reaction [[Arsenic Trioxide co-treated with phytosphingosine] results in decreased regulation of mitochondrial membrane potential], in U937 Cells (PMID 17237268)
- 4-(4-fluorophenyl)-2-(4-hydroxyphenyl)-5-(4-pyridyl)imidazole promotes the reaction [Arsenic Trioxide affects regulation of mitochondrial membrane potential], in K562 Cells, Mitochondria (PMID 32305283)
- Acetylcysteine inhibits the reaction [Arsenic Trioxide affects regulation of mitochondrial membrane potential], in Lung, Cell Line, Tumor (PMID 26772155)
- Acetylcysteine inhibits the reaction [Arsenic Trioxide affects regulation of mitochondrial membrane potential], in K562 Cells, Mitochondria (PMID 32305283)
- Acetylcysteine inhibits the reaction [[Arsenic Trioxide co-treated with Cisplatin] affects regulation of mitochondrial membrane potential], in Blood, Cell Line, Tumor (PMID 29944906)
- Acetylcysteine inhibits the reaction [[Arsenic Trioxide co-treated with Cisplatin] affects regulation of mitochondrial membrane potential], in K562 Cells (PMID 29944906)
- Acetylcysteine inhibits the reaction [Arsenic Trioxide promotes the reaction [Poly I-C results in decreased regulation of mitochondrial membrane potential]], in Hepatocytes, Cell Line, Tumor (PMID 21418039)
- Acetylcysteine inhibits the reaction [Arsenic Trioxide promotes the reaction [Resveratrol affects regulation of mitochondrial membrane potential]], in Lung, Cell Line, Tumor (PMID 26772155)
- Acetylcysteine inhibits the reaction [Arsenic Trioxide promotes the reaction [Sulindac results in decreased regulation of mitochondrial membrane potential]], in Lung, Cell Line, Tumor (PMID 18281123)
- Acetylcysteine inhibits the reaction [Emodin promotes the reaction [Arsenic Trioxide results in decreased regulation of mitochondrial membrane potential]], in HeLa Cells (PMID 14729614)
- Acetylcysteine inhibits the reaction [Poly I-C promotes the reaction [Arsenic Trioxide results in decreased regulation of mitochondrial membrane potential]], in Hepatocytes, Cell Line, Tumor (PMID 21418039)
- Acetylcysteine inhibits the reaction [Resveratrol promotes the reaction [Arsenic Trioxide affects regulation of mitochondrial membrane potential]], in Lung, Cell Line, Tumor (PMID 26772155)
- Acetylcysteine inhibits the reaction [Sulindac promotes the reaction [Arsenic Trioxide results in decreased regulation of mitochondrial membrane potential]], in Lung, Cell Line, Tumor (PMID 18281123)
- AKT1 protein inhibits the reaction [Arsenic Trioxide affects regulation of mitochondrial membrane potential], in K562 Cells, Mitochondria (PMID 32305283)
- Arsenic Trioxide affects regulation of mitochondrial membrane potential, in U937 Cells (PMID 11304686)
- Arsenic Trioxide affects regulation of mitochondrial membrane potential, in Plasma Cells, Cell Line, Tumor (PMID 10850458)
- Arsenic Trioxide affects regulation of mitochondrial membrane potential, in Umbilicus, Mesoderm, Stem Cells (PMID 25258189)
- Arsenic Trioxide affects regulation of mitochondrial membrane potential, in Bone Marrow, Mesoderm, Stem Cells (PMID 25258189)
- Arsenic Trioxide affects regulation of mitochondrial membrane potential, in Lung, Cell Line, Tumor (PMID 25174355, 25335113, 26772155)
- Arsenic Trioxide affects regulation of mitochondrial membrane potential, in Cell Line (PMID 29751151)
- Arsenic Trioxide affects regulation of mitochondrial membrane potential, in Liver, Cell Line, Tumor (PMID 29549912)
- Arsenic Trioxide affects regulation of mitochondrial membrane potential, in K562 Cells, Mitochondria (PMID 32305283)
- Arsenic Trioxide affects regulation of mitochondrial membrane potential, in Hep G2 Cells, Mitochondria (PMID 31205918)
- Arsenic Trioxide affects regulation of mitochondrial membrane potential, in Melanocytes, Cell Line, Tumor, Mitochondria (PMID 37072838)
- [Arsenic Trioxide co-treated with Cisplatin] affects regulation of mitochondrial membrane potential, in Blood, Cell Line, Tumor (PMID 29944906)
- [Arsenic Trioxide co-treated with Cisplatin] affects regulation of mitochondrial membrane potential, in K562 Cells (PMID 29944906)
- [Arsenic Trioxide co-treated with phytosphingosine] results in decreased regulation of mitochondrial membrane potential, in U937 Cells (PMID 17237268)
- Arsenic Trioxide promotes the reaction [Bortezomib results in decreased regulation of mitochondrial membrane potential], in HL-60 Cells (PMID 20471514)
- Arsenic Trioxide promotes the reaction [Ethacrynic Acid affects regulation of mitochondrial membrane potential], in HL-60 Cells (PMID 23082001)
- Arsenic Trioxide promotes the reaction [Poly I-C results in decreased regulation of mitochondrial membrane potential], in Hepatocytes, Cell Line, Tumor (PMID 21418039)
- Arsenic Trioxide promotes the reaction [Resveratrol affects regulation of mitochondrial membrane potential], in Lung, Cell Line, Tumor (PMID 26772155)
- Arsenic Trioxide promotes the reaction [sepantronium affects regulation of mitochondrial membrane potential], in K562 Cells, Mitochondria (PMID 32305283)
- Arsenic Trioxide promotes the reaction [Sulindac results in decreased regulation of mitochondrial membrane potential], in Lung, Cell Line, Tumor (PMID 18281123)
- Arsenic Trioxide results in decreased regulation of mitochondrial membrane potential, in Bone Marrow, Cell Line, Tumor (PMID 10477740, 12931215)
- Arsenic Trioxide results in decreased regulation of mitochondrial membrane potential, in T-Lymphocytes, Cell Line, Transformed (PMID 11739184, 12148893)
- Arsenic Trioxide results in decreased regulation of mitochondrial membrane potential, in HeLa Cells (PMID 12063550, 14729614)
- Arsenic Trioxide results in decreased regulation of mitochondrial membrane potential, in Bone Marrow, T-Lymphocytes (PMID 12148893)
- Arsenic Trioxide results in decreased regulation of mitochondrial membrane potential, in Bone Marrow, Myeloid Cells, Cell Line, Tumor (PMID 12513784, 16818652)
- Arsenic Trioxide results in decreased regulation of mitochondrial membrane potential, in Blood, Cell Line, Tumor (PMID 11779429, 12851490)
- Arsenic Trioxide results in decreased regulation of mitochondrial membrane potential, in T-Lymphocytes, Cell Line, Tumor (PMID 14632209)
- Arsenic Trioxide results in decreased regulation of mitochondrial membrane potential, in B-Lymphocytes, Cell Line, Tumor (PMID 17203211, 21473291)
- Arsenic Trioxide results in decreased regulation of mitochondrial membrane potential, in Lung, Cell Line, Tumor (PMID 18281123)
- Arsenic Trioxide results in decreased regulation of mitochondrial membrane potential, in HT29 Cells (PMID 19771260)
- Arsenic Trioxide results in decreased regulation of mitochondrial membrane potential, in Hepatocytes, Cell Line, Tumor (PMID 21418039)
- Arsenic Trioxide results in decreased regulation of mitochondrial membrane potential, in HL-60 Cells (PMID 20471514)
- Arsenic Trioxide results in decreased regulation of mitochondrial membrane potential, in Myeloid Cells, Cell Line, Tumor (PMID 11783079)
- Arsenic Trioxide results in increased regulation of mitochondrial membrane potential, in Jurkat Cells (PMID 11776809)
- Arsenic Trioxide results in increased regulation of mitochondrial membrane potential, in HL-60 Cells (PMID 11776809)
- Arsenic Trioxide results in increased regulation of mitochondrial membrane potential, in U937 Cells (PMID 11776809)
- Arsenic Trioxide results in increased regulation of mitochondrial membrane potential, in Leukocytes, Mononuclear (PMID 14632209)
- BCL2 inhibits the reaction [Arsenic Trioxide results in decreased regulation of mitochondrial membrane potential], in HeLa Cells (PMID 12063550)
- Bortezomib promotes the reaction [Arsenic Trioxide results in decreased regulation of mitochondrial membrane potential], in HL-60 Cells (PMID 20471514)
- Buthionine Sulfoximine promotes the reaction [Arsenic Trioxide results in decreased regulation of mitochondrial membrane potential], in Blood, Cell Line, Tumor (PMID 11779429)
- Buthionine Sulfoximine promotes the reaction [Arsenic Trioxide results in decreased regulation of mitochondrial membrane potential], in Myeloid Cells, Cell Line, Tumor (PMID 11783079)
- Dithiothreitol inhibits the reaction [Arsenic Trioxide results in decreased regulation of mitochondrial membrane potential], in Blood, Cell Line, Tumor (PMID 11779429)
- Dithiothreitol inhibits the reaction [Arsenic Trioxide results in decreased regulation of mitochondrial membrane potential], in Myeloid Cells, Cell Line, Tumor (PMID 11783079)
- Docosahexaenoic Acids inhibits the reaction [Arsenic Trioxide affects regulation of mitochondrial membrane potential], in Cell Line (PMID 29751151)
- Emodin promotes the reaction [Arsenic Trioxide results in decreased regulation of mitochondrial membrane potential], in HeLa Cells (PMID 14729614)
- GCLC protein inhibits the reaction [Arsenic Trioxide results in decreased regulation of mitochondrial membrane potential], in Liver, Cell Line, Tumor (PMID 29549912)
- MARVELD1 protein inhibits the reaction [Arsenic Trioxide affects regulation of mitochondrial membrane potential], in Hep G2 Cells, Mitochondria (PMID 31205918)
- [MARVELD1 protein results in decreased susceptibility to Arsenic Trioxide] which affects regulation of mitochondrial membrane potential, in Hep G2 Cells, Mitochondria (PMID 31205918)
- MCL1 protein inhibits the reaction [Arsenic Trioxide affects regulation of mitochondrial membrane potential], in K562 Cells, Mitochondria (PMID 32305283)
- Poly I-C promotes the reaction [Arsenic Trioxide results in decreased regulation of mitochondrial membrane potential], in Hepatocytes, Cell Line, Tumor (PMID 21418039)
- pyrazolanthrone inhibits the reaction [Arsenic Trioxide promotes the reaction [Sulindac results in decreased regulation of mitochondrial membrane potential]], in Lung, Cell Line, Tumor (PMID 18281123)
- pyrazolanthrone inhibits the reaction [Sulindac promotes the reaction [Arsenic Trioxide results in decreased regulation of mitochondrial membrane potential]], in Lung, Cell Line, Tumor (PMID 18281123)
- Resveratrol promotes the reaction [Arsenic Trioxide affects regulation of mitochondrial membrane potential], in Lung, Cell Line, Tumor (PMID 26772155)
- SB 203580 inhibits the reaction [[Arsenic Trioxide co-treated with phytosphingosine] results in decreased regulation of mitochondrial membrane potential], in U937 Cells (PMID 17237268)
- SB 203580 promotes the reaction [Arsenic Trioxide results in decreased regulation of mitochondrial membrane potential], in Bone Marrow, Myeloid Cells, Cell Line, Tumor (PMID 16818652)
- SCIO-469 promotes the reaction [Arsenic Trioxide results in decreased regulation of mitochondrial membrane potential], in Bone Marrow, Myeloid Cells, Cell Line, Tumor (PMID 16818652)
- sepantronium promotes the reaction [Arsenic Trioxide affects regulation of mitochondrial membrane potential], in K562 Cells, Mitochondria (PMID 32305283)
- Sulindac promotes the reaction [Arsenic Trioxide results in decreased regulation of mitochondrial membrane potential], in Lung, Cell Line, Tumor (PMID 18281123)
- TP53 protein affects the reaction [Arsenic Trioxide results in decreased regulation of mitochondrial membrane potential], in Blood, Cell Line, Tumor (PMID 12851490)
- Arsenic Trioxide results in increased regulation of proteasome core complex assembly, in Cells, Cultured (PMID 23028697)
- Arsenic Trioxide results in increased regulation of transforming growth factor beta activation, in Cell Line, Tumor (PMID 21649584)
- Arsenic Trioxide results in increased regulation of ventricular cardiac muscle cell action potential, in Induced Pluripotent Stem Cells, Muscle Cells (PMID 28521025)
- fexofenadine inhibits the reaction [Arsenic Trioxide results in increased regulation of ventricular cardiac muscle cell action potential], in Induced Pluripotent Stem Cells, Muscle Cells (PMID 28521025)
- Resveratrol inhibits the reaction [Arsenic Trioxide results in increased regulation of ventricular cardiac muscle cell action potential], in Induced Pluripotent Stem Cells, Muscle Cells (PMID 28521025)
- Acetylcysteine inhibits the reaction [Arsenic Trioxide promotes the reaction [Resveratrol results in increased release of cytochrome c from mitochondria]], in Lung, Cell Line, Tumor (PMID 26772155)
- Acetylcysteine inhibits the reaction [Arsenic Trioxide results in increased release of cytochrome c from mitochondria], in Lung, Cell Line, Tumor (PMID 26772155)
- Acetylcysteine inhibits the reaction [Resveratrol promotes the reaction [Arsenic Trioxide results in increased release of cytochrome c from mitochondria]], in Lung, Cell Line, Tumor (PMID 26772155)
- [Arsenic Trioxide co-treated with Ethacrynic Acid] results in increased release of cytochrome c from mitochondria, in HL-60 Cells (PMID 23082001)
- Arsenic Trioxide promotes the reaction [Chloroquine results in increased release of cytochrome c from mitochondria], in B-Lymphocytes, Cell Line, Tumor (PMID 30338810)
- Arsenic Trioxide promotes the reaction [Resveratrol results in increased release of cytochrome c from mitochondria], in Lung, Cell Line, Tumor (PMID 26772155)
- Arsenic Trioxide results in increased release of cytochrome c from mitochondria, in Hepatocytes, Cell Line, Tumor (PMID 18022205)
- Arsenic Trioxide results in increased release of cytochrome c from mitochondria, in U937 Cells (PMID 11304686)
- Arsenic Trioxide results in increased release of cytochrome c from mitochondria, in Lung, Cell Line, Tumor (PMID 26772155)
- Arsenic Trioxide results in increased release of cytochrome c from mitochondria, in Bone and Bones, Cell Line, Tumor (PMID 23337567)
- Arsenic Trioxide results in increased release of cytochrome c from mitochondria, in K562 Cells, Mitochondria (PMID 32305283)
- Dithiothreitol inhibits the reaction [Arsenic Trioxide results in increased release of cytochrome c from mitochondria], in Hepatocytes, Cell Line, Tumor (PMID 18022205)
- Resveratrol promotes the reaction [Arsenic Trioxide results in increased release of cytochrome c from mitochondria], in Lung, Cell Line, Tumor (PMID 26772155)
- Arsenic Trioxide affects response to antineoplastic agent, in Myeloid Progenitor Cells, Cell Line, Tumor (PMID 33070465)
- [Arsenic Trioxide affects response to antineoplastic agent] which affects the susceptibility to Dasatinib, in Myeloid Progenitor Cells, Cell Line, Tumor (PMID 33070465)
- [Arsenic Trioxide affects response to antineoplastic agent] which results in decreased susceptibility to nilotinib, in Myeloid Progenitor Cells, Cell Line, Tumor (PMID 33070465)
- [Arsenic Trioxide affects response to antineoplastic agent] which results in increased susceptibility to Imatinib Mesylate, in Myeloid Progenitor Cells, Cell Line, Tumor (PMID 33070465)
- [Curcumin results in increased response to antineoplastic agent] which affects the susceptibility to Arsenic Trioxide, in Myeloid Progenitor Cells, Cell Line, Tumor (PMID 27430728)
- allicin inhibits the reaction [Arsenic Trioxide affects response to arsenic-containing substance], in Liver (PMID 27561292)
- allicin inhibits the reaction [[Arsenic Trioxide affects response to arsenic-containing substance] which results in increased abundance of Arsenic], in Liver (PMID 27561292)
- allicin inhibits the reaction [[Arsenic Trioxide affects response to arsenic-containing substance] which results in increased abundance of Arsenic], in Blood (PMID 27561292)
- Arsenic Trioxide affects response to arsenic-containing substance, in Liver (PMID 27561292)
- [Arsenic Trioxide affects response to arsenic-containing substance] which results in increased abundance of Arsenic, in Liver (PMID 27561292)
- [Arsenic Trioxide affects response to arsenic-containing substance] which results in increased abundance of Arsenic, in Blood (PMID 27561292)
- Arsenic Trioxide results in decreased response to arsenic-containing substance, in Hepatocytes, Cell Line, Tumor (PMID 27717846)
- [Arsenic Trioxide results in decreased response to arsenic-containing substance] which results in decreased expression of MIR539 mRNA, in Hepatocytes, Cell Line, Tumor (PMID 27717846)
- [Arsenic Trioxide results in decreased response to arsenic-containing substance] which results in increased phosphorylation of STAT3 protein, in Hepatocytes, Cell Line, Tumor (PMID 27717846)
- Arsenic Trioxide results in increased response to arsenic-containing substance, in Urine (PMID 36399430)
- [Arsenic Trioxide results in increased response to arsenic-containing substance] which results in increased abundance of Arsenic, in Urine (PMID 36399430)
- [Arsenic Trioxide results in increased response to arsenic-containing substance] which results in increased abundance of Cacodylic Acid, in Urine (PMID 36399430)
- [Arsenic Trioxide results in increased response to arsenic-containing substance] which results in increased abundance of monomethylarsonic acid, in Urine (PMID 36399430)
- [Doxorubicin results in decreased response to arsenic-containing substance] promotes the reaction [Arsenic Trioxide results in increased expression of ABCC1 mRNA], in HL-60 Cells (PMID 27736728)
- [Doxorubicin results in decreased response to arsenic-containing substance] promotes the reaction [Arsenic Trioxide results in increased expression of ABCC1 protein], in HL-60 Cells (PMID 27736728)
- [Doxorubicin results in decreased response to arsenic-containing substance] promotes the reaction [Arsenic Trioxide results in increased expression of ABCC2 mRNA], in HL-60 Cells (PMID 27736728)
- [Doxorubicin results in decreased response to arsenic-containing substance] promotes the reaction [Arsenic Trioxide results in increased expression of ABCC2 protein], in HL-60 Cells (PMID 27736728)
- [Doxorubicin results in decreased response to arsenic-containing substance] promotes the reaction [Arsenic Trioxide results in increased expression of GET3 mRNA], in HL-60 Cells (PMID 27736728)
- [Doxorubicin results in decreased response to arsenic-containing substance] promotes the reaction [Arsenic Trioxide results in increased expression of GET3 protein], in HL-60 Cells (PMID 27736728)
- [Doxorubicin results in decreased response to arsenic-containing substance] which results in decreased susceptibility to Arsenic Trioxide, in HL-60 Cells (PMID 27736728)
- Acetylcysteine inhibits the reaction [Arsenic Trioxide results in increased response to oxidative stress], in Bone Marrow, Myeloid Cells, Cell Line, Tumor (PMID 12513784)
- Acetylcysteine inhibits the reaction [Arsenic Trioxide results in increased response to oxidative stress], in Stomach, Cell Line, Tumor (PMID 15904916)
- Acetylcysteine inhibits the reaction [Bortezomib promotes the reaction [Arsenic Trioxide results in increased response to oxidative stress]], in HL-60 Cells (PMID 20471514)
- Acetylcysteine promotes the reaction [Arsenic Trioxide results in increased response to oxidative stress], in Bone Marrow, Myeloid Cells, Cell Line, Tumor (PMID 12513784)
- [Arsenic Trioxide co-treated with Sulindac] results in increased response to oxidative stress, in Lung, Cell Line, Tumor (PMID 18636201)
- Arsenic Trioxide results in increased response to oxidative stress, in Bone Marrow, Myeloid Cells, Cell Line, Tumor (PMID 12513784)
- Arsenic Trioxide results in increased response to oxidative stress, in HL-60 Cells (PMID 20471514)
- Arsenic Trioxide results in increased response to oxidative stress, in Stomach, Cell Line, Tumor (PMID 15904916)
- Bortezomib promotes the reaction [Arsenic Trioxide results in increased response to oxidative stress], in HL-60 Cells (PMID 20471514)
- [Proanthocyanidins co-treated with Arsenic Trioxide] affects S-adenosylmethionine metabolic process, in Hepatocytes, Cell Line (PMID 31355259)
- [[Proanthocyanidins co-treated with Arsenic Trioxide] affects S-adenosylmethionine metabolic process] which results in decreased abundance of S-Adenosylmethionine, in Hepatocytes, Cell Line (PMID 31355259)
- Arsenic Trioxide inhibits the reaction [SMO protein mutant form affects smoothened signaling pathway] (PMID 24859340)
- [Arsenic Trioxide affects the localization of EIF2AK2 protein modified form] which results in increased stress granule assembly, in Brain, Cell Line, Tumor (PMID 29486283)
- [Arsenic Trioxide affects the localization of EIF2S1 protein modified form] which results in increased stress granule assembly, in Brain, Cell Line, Tumor (PMID 29486283)
- Arsenic Trioxide results in increased stress granule assembly, in Brain, Cell Line, Tumor (PMID 29486283)
- Acetylcysteine inhibits the reaction [Arsenic Trioxide results in increased superoxide anion generation], in HT29 Cells (PMID 28115242)
- Arsenic Trioxide results in increased superoxide anion generation, in Jurkat Cells (PMID 25410152)
- Arsenic Trioxide results in increased superoxide anion generation, in Blood, Cell Line, Tumor (PMID 25410152)
- Arsenic Trioxide results in increased superoxide anion generation, in HT29 Cells (PMID 28115242)
- [Arsenic Trioxide co-treated with Cisplatin] results in decreased superoxide dismutase activity, in Liver, Cell Line, Tumor (PMID 33634982)
- [Arsenic Trioxide co-treated with Fluorouracil] results in decreased superoxide dismutase activity, in Liver, Cell Line, Tumor (PMID 33634982)
- Arsenic Trioxide results in decreased superoxide dismutase activity, in Cell Line (PMID 29751151)
- Arsenic Trioxide results in decreased superoxide dismutase activity, in Liver, Cell Line, Tumor (PMID 33634982)
- Docosahexaenoic Acids inhibits the reaction [Arsenic Trioxide results in decreased superoxide dismutase activity], in Cell Line (PMID 29751151)
- Arsenic Trioxide inhibits the reaction [[TGFB1 protein results in increased expression of ACTA2 protein] which results in increased supramolecular fiber organization], in Lung, Fibroblasts, Cells, Cultured (PMID 24762191)
- Arsenic Trioxide results in decreased telomerase activity, in Brain, Cell Line, Tumor (PMID 27039805)
- Arsenic Trioxide promotes the reaction [Tretinoin affects telomere maintenance], in Bone Marrow, Myeloid Cells, Cell Line, Tumor (PMID 16107885)
- Arsenic Trioxide results in increased transepithelial transport, in Caco-2 Cells (PMID 29355690)
- Arsenic Trioxide results in increased transepithelial transport, in Human Umbilical Vein Endothelial Cells (PMID 31274337)
- calpain inhibitor 2 inhibits the reaction [Arsenic Trioxide results in increased transepithelial transport], in Human Umbilical Vein Endothelial Cells (PMID 31274337)
- Fenofibrate inhibits the reaction [[Tretinoin co-treated with Arsenic Trioxide] results in decreased triglyceride homeostasis], in Serum (PMID 32929351)
- Fenofibrate inhibits the reaction [[[Tretinoin co-treated with Arsenic Trioxide] results in decreased triglyceride homeostasis] which results in increased abundance of Triglycerides], in Serum (PMID 32929351)
- [Tretinoin co-treated with Arsenic Trioxide co-treated with Fenofibrate] results in increased triglyceride homeostasis, in Serum (PMID 32929351)
- [[Tretinoin co-treated with Arsenic Trioxide co-treated with Fenofibrate] results in increased triglyceride homeostasis] which results in decreased abundance of Triglycerides, in Serum (PMID 32929351)
- [Tretinoin co-treated with Arsenic Trioxide] results in decreased triglyceride homeostasis, in Serum (PMID 32929351)
- [[Tretinoin co-treated with Arsenic Trioxide] results in decreased triglyceride homeostasis] which results in increased abundance of Triglycerides, in Serum (PMID 32929351)
- Arsenic Trioxide inhibits the reaction [BDNF protein results in increased T-tubule organization], in Endothelial Cells (PMID 16711005)
- Arsenic Trioxide results in decreased tube formation, in Human Umbilical Vein Endothelial Cells (PMID 31421153)
- FOXO3 protein affects the reaction [Arsenic Trioxide results in decreased tube formation], in Human Umbilical Vein Endothelial Cells (PMID 31421153)
- Arsenic Trioxide results in increased uracil metabolic process, in HEK293 Cells, Chromatin (PMID 28265077)
- Arsenic Trioxide results in increased uracil metabolic process, in HeLa Cells, Chromatin (PMID 28265077)
- [Arsenic Trioxide results in increased uracil metabolic process] which results in increased abundance of Uracil, in HEK293 Cells, Chromatin (PMID 28265077)
- [Arsenic Trioxide results in increased uracil metabolic process] which results in increased abundance of Uracil, in HeLa Cells, Chromatin (PMID 28265077)
- 3-(4-methylphenylsulfonyl)-2-propenenitrile promotes the reaction [Arsenic Trioxide results in decreased wound healing, spreading of cells], in Brain, Cell Line, Tumor (PMID 35291620)
- Arsenic Trioxide promotes the reaction [Ascorbic Acid results in decreased wound healing, spreading of cells], in Bone and Bones, Cell Line, Tumor (PMID 38160894)
- Arsenic Trioxide promotes the reaction [Erlotinib Hydrochloride results in decreased wound healing, spreading of cells], in Brain, Cell Line, Tumor (PMID 29274334)
- Arsenic Trioxide results in decreased wound healing, spreading of cells, in Brain, Cell Line, Tumor (PMID 29274334, 35291620, 38130211)
- Arsenic Trioxide results in decreased wound healing, spreading of cells, in Stomach, Cell Line, Tumor (PMID 29409467)
- Arsenic Trioxide results in decreased wound healing, spreading of cells, in Hepatocytes, Cell Line, Tumor (PMID 31003765)
- Arsenic Trioxide results in decreased wound healing, spreading of cells, in MCF-7 Cells (PMID 36442592)
- Arsenic Trioxide results in decreased wound healing, spreading of cells, in Bone and Bones, Cell Line, Tumor (PMID 38160894)
- Arsenic Trioxide results in decreased wound healing, spreading of cells, in Neurons, Cell Line, Tumor (PMID 38797699)
- [Arsenic Trioxide results in increased susceptibility to Ascorbic Acid] which results in decreased wound healing, spreading of cells, in Bone and Bones, Cell Line, Tumor (PMID 38160894)
- Ascorbic Acid promotes the reaction [Arsenic Trioxide results in decreased wound healing, spreading of cells], in Bone and Bones, Cell Line, Tumor (PMID 38160894)
- [Ascorbic Acid results in increased susceptibility to Arsenic Trioxide] which results in decreased wound healing, spreading of cells, in Bone and Bones, Cell Line, Tumor (PMID 38160894)
- Erlotinib Hydrochloride promotes the reaction [Arsenic Trioxide results in decreased wound healing, spreading of cells], in Brain, Cell Line, Tumor (PMID 29274334)
- MEG3 protein affects the reaction [Arsenic Trioxide results in decreased wound healing, spreading of cells], in Hepatocytes, Cell Line, Tumor (PMID 31003765)
- pervanadate inhibits the reaction [Arsenic Trioxide results in decreased wound healing, spreading of cells], in Stomach, Cell Line, Tumor (PMID 29409467)
- PTPN6 protein affects the reaction [Arsenic Trioxide results in decreased wound healing, spreading of cells], in Stomach, Cell Line, Tumor (PMID 29409467)
- RORB protein affects the reaction [Arsenic Trioxide results in decreased wound healing, spreading of cells], in Neurons, Cell Line, Tumor (PMID 38797699)
